(Gal)3 (GlcNAc)5 (LFuc)1 (Man)3 (Asn)1
KEGG glycan G10803

## Properties
Mass: 2135 (Asn)
Composition: (Gal)3 (GlcNAc)5 (LFuc)1 (Man)3 (Asn)1

## References
Takamatsu S et al. Unusually high expression of N-acetylglucosaminyltransferase-IVa in human choriocarcinoma cell lines: a possible enzymatic basis of the formation of abnormal biantennary sugar chain. Cancer Res 59:3949-53 (1999) PMID:10463590
